Organism: Lysinibacillus sphaericus (strain C3-41)

Member: tRNA (guanine-N(7)-)-methyltransferase, gene trmB (Bsph_4216), UniProt B1HXA1, EC 2.1.1.33
  guanosine(46) in tRNA + S-adenosyl-L-methionine = N(7)-methylguanosine(46) in tRNA + S-adenosyl-L-homocysteine [RHEA:42708]
  Function: Catalyzes the formation of N(7)-methylguanine at position 46 (m7G46) in tRNA.
  Evidence for the pathway: by sequence model

Pathway: N(7)-methylguanine-tRNA biosynthesis (trna modification) in Lysinibacillus sphaericus (strain C3-41).
